SynGO synapse annotation of Trio
GO-CAM causal activity model. Organism: Rattus norvegicus.
Rationale: Fig1: overexpressed Trio-9, the trio isoform most abundant in the hippocampus increased synaptic AMPAR current amplitude (but not NMDAR) in CA1 pyr. neurons. Fig2: shRNA-mediated Trio depletion reduces AMPAR current amplitude (but not NMDAR). This phenotype is nearly identical to modulation of Trio's paralog Kalirin. Depletion of both proteins leads to 80% reduction of spines and severely affected AMPAR and NMDAR current amplitudes.. Experimental description: Results 1st paragraph: CA1 pyramidal neurons of organotypic rat hippocampal slice cultures.
Gene products: Trio

Annotated activities:
1. activity of Trio [RNAi, over expression analysis, patch-clamp recording: PMID 26858404]
   part of: modulation of chemical synaptic transmission (occurs in Schaffer collateral - CA1 synapse) [PMID 26858404]